OptFlux repository model iLC915: Pentose phosphate pathway
Organism: Komagataella phaffii GS115
16 reactions and 19 genes.

reaction | equation | compartment | EC | gene rule | PMID
r74: beta-D-Glucose-6-phosphate:NADP+ 1-oxoreductase | alpha-D-Glucose 6-phosphate_C6H13O9P + NADP+_C21H29N7O17P3 → D-Glucono-1,5-lactone 6-phosphate_C6H11O9P + NADPH_C21H30N7O17P3 + H+_H | cytoplasm | - | PAS_chr2-1_0308 | -
r682: 6-Phospho-D-glucono-1,5-lactone lactonohydrolase | D-Glucono-1,5-lactone 6-phosphate_C6H11O9P + H2O_H2O → 6-Phospho-D-gluconate_C6H13O10P | cytoplasm | - | PAS_chr3_1126 or PAS_chr1-1_0277 | -
r72: 6-phospho-D-gluconate:NADP+ 2-oxidoreductase (decarboxylating) | 6-Phospho-D-gluconate_C6H13O10P + NADP+_C21H29N7O17P3 → D-Ribulose 5-phosphate_C5H11O8P + CO2_CO2 + NADPH_C21H30N7O17P3 + H+_H | cytoplasm | - | PAS_chr3_0277 | -
r974: D-Ribulose-5-phosphate 3-epimerase | D-Ribulose 5-phosphate_C5H11O8P ⇌ D-Xylulose 5-phosphate_C5H11O8P | cytoplasm | - | - | -
r562: ATP:D-xylulose 5-phosphotransferase | ADP_C10H15N5O10P2 + D-Xylulose 5-phosphate_C5H11O8P → D-Xylulose + ATP_C10H16N5O13P3 | cytoplasm | - | - | -
r623: ATP:D-ribose-5-phosphate diphosphotransferase | D-Ribose 5-phosphate_C5H11O8P + ATP_C10H16N5O13P3 ⇌ 5-Phospho-alpha-D-ribose 1-diphosphate_C5H13O14P3 + AMP_C10H14N5O7P | cytoplasm | - | ((PAS_chr3_0062 or PAS_chr1-1_0436) or PAS_chr2-2_0174) or PAS_chr1-1_0006 | -
r560: ATP:D-ribose 5-phosphotransferase | D-Ribose_C5H10O5 + ATP_C10H16N5O13P3 → ADP_C10H15N5O10P2 + D-Ribose 5-phosphate_C5H11O8P | cytoplasm | - | PAS_chr3_0604 | -
r982: D-ribose-5-phosphate aldose-ketose-isomerase | D-Ribose 5-phosphate_C5H11O8P ⇌ D-Ribulose 5-phosphate_C5H11O8P | cytoplasm | - | PAS_chr4_0213 or PAS_chr4_0212 | -
r989: D-Ribose 1,5-phosphomutase | alpha-D-Ribose 1-phosphate_C5H11O8P ⇌ D-Ribose 5-phosphate_C5H11O8P | cytoplasm | - | PAS_chr1-4_0264 | -
r317: Sedoheptulose-7-phosphate:D-glyceraldehyde-3-phosphate | D-Glyceraldehyde 3-phosphate_C3H7O6P + Sedoheptulose 7-phosphate_C7H15O10P ⇌ D-Ribose 5-phosphate_C5H11O8P + D-Xylulose 5-phosphate_C5H11O8P | cytoplasm | - | (PAS_chr3_0834 or PAS_chr3_0832) or PAS_chr1-4_0150 | -
r318: beta-D-Fructose 6-phosphate:D-glyceraldehyde-3-phosphate | D-Glyceraldehyde 3-phosphate_C3H7O6P + beta-D-Fructose 6-phosphate_C6H13O9P ⇌ D-Erythrose 4-phosphate_C4H9O7P + D-Xylulose 5-phosphate_C5H11O8P | cytoplasm | - | (PAS_chr3_0834 or PAS_chr3_0832) or PAS_chr1-4_0150 | -
r319: sedoheptulose-7-phosphate:D-glyceraldehyde-3-phosphate | D-Glyceraldehyde 3-phosphate_C3H7O6P + Sedoheptulose 7-phosphate_C7H15O10P ⇌ D-Erythrose 4-phosphate_C4H9O7P + beta-D-Fructose 6-phosphate_C6H13O9P | cytoplasm | - | PAS_chr2-2_0337 or PAS_chr2-2_0338 | -
r558: ATP:D-Gluconate 6-phosphotransferase | D-Gluconic acid_C6H12O7 + ATP_C10H16N5O13P3 → ADP_C10H15N5O10P2 + 6-Phospho-D-gluconate_C6H13O10P | cytoplasm | - | PAS_chr1-4_0669 | -
r29: D-arabinitol:NAD 4-oxidoreductase | NADH_C21H29N7O14P2 + D-Xylulose + H+_H → NAD+_C21H28N7O14P2 + D-Arabitol | cytoplasm | - | PAS_chr2-1_0775 | -
r73: beta-D-Glucose:NADP+ 1-oxoreductase | beta-D-Glucose_C6H12O6 + NADP+_C21H29N7O17P3 → D-Glucono-1,5-lactone_C6H10O6 + NADPH_C21H30N7O17P3 + H+_H | cytoplasm | - | - | -
r1297: spontaneous conversion | D-Glucono-1,5-lactone_C6H10O6 + H2O_H2O ⇌ D-Gluconic acid_C6H12O7 | cytoplasm | - | - | -

Genes: PAS_chr2-1_0308, PAS_chr3_0277, PAS_chr4_0213, PAS_chr4_0212, PAS_chr1-4_0264, PAS_chr2-1_0775, PAS_chr3_1126, PAS_chr1-1_0277, PAS_chr3_0062, PAS_chr1-1_0436, PAS_chr2-2_0174, PAS_chr1-1_0006, PAS_chr3_0604, PAS_chr1-4_0669, PAS_chr2-2_0337, PAS_chr2-2_0338, PAS_chr3_0834, PAS_chr3_0832, PAS_chr1-4_0150